Selenocysteinyl-tRNA(Sec) biosynthesis in Helicobacter pylori (strain P12)

Class: Aminoacyl-tRNA biosynthesis

Sub-pathway: L-seryl-tRNA(Sec) from L-serine and tRNA(Sec)
Step 1 of 1: Serine--tRNA ligase, gene serS (HPP12_1458), UniProt B6JNX8, EC 6.1.1.11
  tRNA(Ser) + L-serine + ATP = L-seryl-tRNA(Ser) + AMP + diphosphate + H(+) [RHEA:12292]
  tRNA(Sec) + L-serine + ATP = L-seryl-tRNA(Sec) + AMP + diphosphate + H(+) [RHEA:42580]
  Location: Cytoplasm
  Function: Catalyzes the attachment of serine to tRNA(Ser). Is also able to aminoacylate tRNA(Sec) with serine, to form the misacylated tRNA L-seryl-tRNA(Sec), which will be further converted into selenocysteinyl-tRNA(Sec).
  Evidence for the pathway: by sequence model

Sub-pathway: selenocysteinyl-tRNA(Sec) from L-seryl-tRNA(Sec) (bacterial route)
Step 1 of 1: L-seryl-tRNA(Sec) selenium transferase, gene selA (HPP12_1491), UniProt B6JP11, EC 2.9.1.1
  L-seryl-tRNA(Sec) + selenophosphate + H(+) = L-selenocysteinyl-tRNA(Sec) + phosphate [RHEA:22728]
  Cofactors: pyridoxal 5'-phosphate
  Location: Cytoplasm
  Evidence for the pathway: by sequence model
